PET111 (SGD:S000004870)
GO-CAM causal activity model. Organism: Saccharomyces cerevisiae S288C.

Annotated activities:
- PET111 acts in mitochondrial respiratory chain complex IV assembly [PMID 3034718]
- PET111 acts in positive regulation of mitochondrial translation [PMID 3034718]
- PET111 has translation regulator activity [PMID 3034718]
Other statements:
- PET111 (located in mitochondrial inner membrane) [PMID 11106667]
- PET111 (located in mitochondrion) [PMID 16823961]